Regulon: TreR regulon
Species: Streptococcus mutans UA159
Database: RegPrecise 3
Biological process: Trehalose utilization
Effector: Trehalose-6-phosphate
Regulator family: GntR/Others
Regulator locus tag: SMU.2040
Regulog: TreR - Streptococcaceae
Regulator type: Transcription factor
Regulation mode: repressor
Size: 3 genes in 2 operons
Method: comparative genomics reconstruction; positions are relative to the first gene's start codon

Regulated operons:
- treR. Site: CAAATTTGTTGGCAAGTTGT at -99 (score 5.6). Genes: treR (SMU.2040): Trehalose utilization transcriptional regulator TreR, GntR family.
- treP-treA. Site: ACAACTTGCCAACAAATTTG at -94 (score 5.6). Genes: treP (SMU.2038): Trehalose-specific PTS system, EIIABC component (EC 2.7.1.69); treA (SMU.2037): Trehalose-6-phosphate hydrolase (EC 3.2.1.93).
